strip1 (ZFIN:ZDB-GENE-040426-2927)
GO-CAM causal activity model. Organism: Danio rerio.

Annotated activities:
- strip1 acts causally upstream of or within heart contraction [mutant phenotype: PMID 25010986]
- strip1 has no recorded molecular function [no data found: GO_REF:0000015]